Gas5 (MGI:MGI:95659)
Organism: Mus musculus
Type: Gene Ontology causal activity model

Annotated activities:
- Gas5 acts causally upstream of or within response to bacterium [expression pattern: PMID 23012479]
- Gas5 has no recorded molecular function [no data found: GO_REF:0000015]
Other statements:
- Gas5 has no recorded location [no data found: GO_REF:0000015]